EC 2.7.1.154: phosphatidylinositol-4-phosphate 3-kinase (BRENDA) (part 1 of 3)
Synonyms: C2-domain-containing phosphoinositide 3-kinase, C2-PI3K, class I phosphoinositide 3-kinase, class II phosphoinositide 3-kinase, class II phosphoinositide 3-kinase alpha, class II phosphoinositide 3-kinase C2alpha, class II phosphoinositide 3-kinase C2beta, class II PI3K, class II PI3K-C2alpha, class III phosphoinositide 3-kinase, class-I PI 3-kinase, class-II PI 3-kinase, HsC3-PI3K, kinase (phosphorylating), phosphatidylinositol 4-phosphate 3-, p170, phosphatidylinositol 3-kinase class 2 beta, phosphatidylinositol 3-kinase class II alpha, phosphoinositide 3-kinase, phosphoinositide 3-kinase C2 beta, phosphoinositide 3-kinase C2beta, phosphoinositide 3-kinase-C2-beta, phosphoinositide 3-kinase-C2-gamma, phosphoinositide 3-kinases, PI 3-kinase, PI 3-kinase C2alpha, PI 3-kinase C2beta, PI 3-kinase C2gamma, PI3K, PI3K-C2alpha, PI3K-C2beta, PI3K-C2gamma, PI3KC2alpha, PI3KC2beta, PI3KC2gamma, PI3K_68D, PI3K_C2alpha, PI3K_C2gamma, PtdIns-3-kinase C2alpha, PtdIns-3-kinase C2beta, PtdIns-3-kinase C2gamma, type II phosphoinositide 3-kinase
KEGG pathways: Inositol phosphate metabolism
MetaCyc pathways: 3-phosphoinositide biosynthesis; D-myo-inositol (1,4,5)-trisphosphate biosynthesis

Protein in Homo sapiens: PI3K-C2alpha [Arcaro 2000, Domin 1997, Virbasius 1996, Gaidarov 2001, Domin 2000]; PIK3C2B (O00750) (PI3K-C2beta) [Arcaro 1998, Brown 1997]; PIK3C2G (O75747) (PI3K-C2gamma) [Rozycka 1998]; studied in [Turner 1998, Falasca 2007, Katso 2006]; PI3K-C2beta [Wheeler 2001]; isozymes of class IA and IB, i.e. p85, and of class II, e.g. isozymes PI3K-C2alpha, PI3K-C2beta, and PI3K-C2gamma [El Sheikh 2003]; PIK3C2A (O00443) (PI3K-C2alpha) [Shepherd 2005]; PIK3C2A (O00443) (class II PI3K, alpha-isoform) [Kang 2005]; 8 isozymes, class IA and class II, e.g. class IA p85/p110alpha or class II PI3K C2beta [Arcaro 2002]; PIK3C2A (O00443), PIK3C2B (O00750), PIK3C2G (O75747) [Traer 2006, Falasca 2017]; PIK3C2B (O00750) (gene PIK3C2B) [Russo 2015, Chikh 2016, Mavrommati 2016]; PIK3C2A (O00443) (subunit alpha; gene PIK3C2A) [Aki 2015]; PIK3C2A (O00443), PIK3C2B (O00750) [Aung 2019]
Natural substrates and products in Homo sapiens: PI3K-C2alpha and PI3K-C2beta represent two downstream targets of the activated epidermal growth factor [Arcaro 2000]; the class II phosphoinositide 3-kinase C2.alpha. is activated by clathrin and regulates clathrin-mediated membrane trafficking [Gaidarov 2001]; ATP + phosphoinositides -> ADP + ? (enzyme plays a role in cellular signalling pathways, e.g. the insulin signalling pathways acting via class Ia and PI3K-C2alpha isozymes synthesizing 1-phosphatidyl-1D-myo-inositol 3,4,5-trisphosphate and affecting the glucose metabolism, the enzyme antagonizes with phosphatases both regulating the signalling pathways together, the enzyme is also involved in insulin resistance in peripheral tissues, overview) [Shepherd 2005]; enzyme regulation, overview [Shepherd 2005]; isozyme PI3K-C2alpha is a crucial survival factor for the cell [Kang 2005]; the isozymes activate different signalling cascades via stem cell factor SCF in overexpressing cancer cell lines, e.g. association with c-Met, IGF-IR, regulation, class II PI3K C2beta blocks both protein kinase and small lung cell carcinoma in reponse to stem cell factor, polypeptide growth factors induce the recruitment of class IA and II isozymes to phosphotyrosine-containing signalling complexes, detailed overview [Arcaro 2002]; PI3KC2alpha functions in vascular smooth muscle contraction, priming of neurosecretory granule exocytosis, insulin signalling and clathrin-mediated membrane trafficking. [Traer 2006]; PI3KC2beta functions in cell migration, and PTK receptor signalling [Traer 2006]; PI3KC2beta regulates the migration and survival of human tumor cells by distinct molecular mechanisms. Phosphoinositide 3-kinase C2beta regulates cytoskeletal organization and cell migration via Rac-dependent mechanisms [Katso 2006]; ATP + 1-phosphatidyl-1D-myo-inositol 4-phosphate -> ADP + 1-phosphatidyl-1D-myo-inositol 3,4-bisphosphate [Aki 2015, Falasca 2017, Aung 2019]
Substrates and products in Homo sapiens: ATP + 1-phosphatidyl-1D-myo-inositol 4-phosphate -> ADP + 1-phosphatidyl-1D-myo-inositol 3,4-bisphosphate [Arcaro 1998, Traer 2006]; ATP + 1-phosphatidyl-1D-myo-inositol-4-phosphate -> ADP + 1-phosphatidyl-1D-myo-inositol 3,4-bisphosphate (at 10% of the activity with phosphatidylinositol, phosphorylation only in presence of Mg2+, not in presence of Ca2+) [Arcaro 1998]; ATP + phosphatidylinositol -> ADP + phosphatidylinositol 3-phosphate [Arcaro 1998, Domin 1997, Traer 2006]; ATP + 1-phosphatidyl-1D-myo-inositol-4-phosphate -> ADP + 1-phosphatidyl-1D-myo-inositol 3,4-bisphosphate [Domin 1997]; ATP + phosphoinositides -> ADP + ? (phosphorylation of the D-3 position on the inositol ring) [Shepherd 2005]; ATP and substrate binding of PI3K isozymes, overview [Falasca 2017]
Cofactors in Homo sapiens: ATP [Shepherd 2005, Aki 2015, Falasca 2017, Aung 2019]
Metals and ions in Homo sapiens: Ca2+ (phosphorylation of phosphatidylinositol but not phosphatidylinositol 4-phosphate in presence of Ca2+) [Arcaro 1998]; Mg2+ (phosphorylation of phosphatidylinositol and phosphatidylinositol 4-phosphate in presence of Mg2+) [Arcaro 1998]; Mg2+ [Shepherd 2005]; Mg2+ (required) [Aki 2015, Falasca 2017, Aung 2019]
Activators (+) in Homo sapiens: monocyte chemotactic peptide-1 (agonist-induced activation) [Virbasius 1996]; interaction with Grb2 dramatically increases catalytic activity. Proline-rich motifs within the N-terminus of PI3K-C2beta mediate the association of this enzyme with activated EGF receptor and this interaction involves the Grb2 adaptor [Wheeler 2001]; growth factors (addition of serum to growth-factor-deficient medium increases PI3K-C2alpha expression) [Kang 2005]; Insulin [Kang 2005]; ITSN1 (a PI3KC2beta activator) [Falasca 2017]; lysophosphatidic acid (activates PI3KC2beta in SKOV3 cells) [Falasca 2017]; PI3KC2alpha can be activated by a range of molecules, including cytokines, chemokines, integrins, as well as insulin and other growth factors [Falasca 2017]; ITSN1 (endogenous ITSN1 is required for the formation of actin patches and recruitment of PI3K-C2beta to the clathrin-coated structures) [Aung 2019]
Inhibitors (-) in Homo sapiens: Wortmannin (IC50: 1.6 nM) [Arcaro 1998]; LY294002 (IC50: 0.019 mM, maximal inhibition at 1 mM) [Domin 1997]; introduction of phosphatidylserine, produces an 8fold decrease in Vmax for ATP using phosphatidylinositol. Without phosphatidylserine, phosphatidylinositol 4-phosphate produces non-linear enzyme kinetics [Domin 1997]; Wortmannin (IC50: 420 nM, maximal inhibition at 10 mM) [Domin 1997]; adipokines (block insulin signalling via PI3K isozymes) [Shepherd 2005]; Caffeine (might inhibit the enzyme) [Shepherd 2005]; cytokines (block insulin signalling via PI3K isozymes) [Shepherd 2005]; enzyme is regulated by several feedback inhibition possibilities in the insulin signalling pathway, overview [Shepherd 2005]; naringenin (might inhibit the enzyme) [Shepherd 2005]; Wortmannin (class I isozyme inhibitor, isozyme PI3K-C2alpha is resistant to inhibition) [Shepherd 2005]; LY294002 [Arcaro 2002]; Wortmannin [Arcaro 2002]; (2S)-N1-[4-methyl-5-[3-(trifluoromethyl)phenyl]-1,3-thiazol-2-yl]pyrrolidine-1,2-dicarboxamide [Falasca 2017]; (5Z)-5-[[5-(4-fluoro-2-hydroxyphenyl)furan-2-yl]methylidene]-1,3-thiazolidine-2,4-dione [Falasca 2017]; 2-([(1R)-1-[7-methyl-2-(morpholin-4-yl)-4-oxo-4H-pyrido[1,2-a]pyrimidin-9-yl]ethyl]amino)benzoic acid [Falasca 2017]; 2-amino-N-[(1S)-1-[8-[(1-methyl-1H-pyrazol-4-yl)ethynyl]-1-oxo-2-phenyl-1,2-dihydroisoquinolin-3-yl]ethyl]pyrazolo[1,5-a]pyrimidine-3-carboxamide [Falasca 2017]; 2-methyl-1-[[2-methyl-3-(trifluoromethyl)phenyl]methyl]-6-(morpholin-4-yl)-1H-benzimidazole-4-carboxylic acid [Falasca 2017]; 3-amino-N-[3-(3,5-dimethoxyanilino)pyrazin-2-yl]benzene-1-sulfonamide [Falasca 2017]; 3-[4-(morpholin-4-yl)pyrido[3',2':4,5]furo[3,2-d]pyrimidin-2-yl]phenol [Falasca 2017]; 4-[(3-chloro-4-fluorophenyl)methyl]-6-[(Z)-(4-oxo-2-sulfanylidene-1,3-thiazolidin-5-ylidene)methyl]-2H-1,4-benzoxazin-3(4H)-one [Falasca 2017]; 5-[2,6-bis(morpholin-4-yl)pyrimidin-4-yl]-4-(trifluoromethyl)pyridin-2-amine [Falasca 2017]; 6-[5-(2,2-dimethylpropane-1-sulfonyl)pyridin-3-yl]-8-fluoro[1,2,4]triazolo[1,5-a]pyridin-2-amine [Falasca 2017]; 8-[(1R)-1-(3,5-difluoroanilino)ethyl]-N,N-dimethyl-2-(morpholin-4-yl)-4-oxo-4H-1-benzopyran-6-carboxamide [Falasca 2017]; ceramide (selective inhibition of PI3KC2beta) [Falasca 2017]; dactolisib [Falasca 2017]; duvelisib [Falasca 2017]; GDC-0941 [Falasca 2017]; LY294002 (low inhibition) [Falasca 2017]; no or poor inhibition by buparlisib, (8S)-2-[(3R)-3-methylmorpholin-4-yl]-9-(3-methyl-2-oxobutyl)-8-(trifluoromethyl)-6,7,8,9-tetrahydro-4H-pyrimido[1,2-a]pyrimidin-4-one, AZD3147, 5-[4-[(methanesulfonyl)methyl]-6-(morpholin-4-yl)pyrimidin-2-yl]-1H-indole, gedatolisib, 4'-(cyclopropylmethyl)-N2-(pyridin-4-yl)[4,5'-bipyrimidine]-2,2'-diamine, 1-([2-[(2-chloropyridin-4-yl)amino]-4'-(cyclopropylmethyl)[4,5'-bipyrimidin]-2'-yl]amino)-2-methylpropan-2-ol, SAR405, (2S)-2-amino-1-(4-[4-[2-(difluoromethyl)-1H-benzimidazol-1-yl]-6-(morpholin-4-yl)-1,3,5-triazin-2-yl]piperazin-1-yl)-3-phenylpropan-1-one, N-(3-[[3-(2-chloro-5-methoxyanilino)quinoxalin-2-yl]sulfamoyl]phenyl)-2-methylalaninamide, and N-[3-(3,5-dimethoxyanilino)quinoxalin-2-yl]-4-fluorobenzene-1-sulfonamide; no or poor inhibition by GDC-0941, (2S)-N1-[4-methyl-5-[3-(trifluoromethyl)phenyl]-1,3-thiazol-2-yl]pyrrolidine-1,2-dicarboxamide, 2-([(1R)-1-[7-methyl-2-(morpholin-4-yl)-4-oxo-4H-pyrido[1,2-a]pyrimidin-9-yl]ethyl]amino)benzoic acid, idelalisib, N-(7,8-dimethoxy-2,3-dihydroimidazo[1,2-c]quinazolin-5-yl)pyridine-3-carboxamide, N-(5-[4-chloro-3-[(2-hydroxyethyl)sulfamoyl]phenyl]-4-methyl-1,3-thiazol-2-yl)acetamide, 4-[(3-chloro-4-fluorophenyl)methyl]-6-[(Z)-(4-oxo-2-sulfanylidene-1,3-thiazolidin-5-ylidene)methyl]-2H-1,4-benzoxazin-3(4H)-one, dactolisib, ZSTK474, AZD 3147, 5-[4-[(methanesulfonyl)methyl]-6-(morpholin-4-yl)pyrimidin-2-yl]-1H-indole, gedatolisib, 4'-(cyclopropylmethyl)-N2-(pyridin-4-yl)[4,5'-bipyrimidine]-2,2'-diamine, 1-([2-[(2-chloropyridin-4-yl)amino]-4'-(cyclopropylmethyl)[4,5'-bipyrimidin]-2'-yl]amino)-2-methylpropan-2-ol, SAR405, (2S)-2-amino-1-(4-[4-[2-(difluoromethyl)-1H-benzimidazol-1-yl]-6-(morpholin-4-yl)-1,3,5-triazin-2-yl]piperazin-1-yl)-3-phenylpropan-1-one, N-[4-(morpholin-4-yl)-2-[3-[(naphthalene-2-sulfonyl)amino]phenyl]quinazolin-6-yl]acetamide, N-[2-[3-[(benzenesulfonyl)amino]phenyl]-4-(morpholin-4-yl)quinazolin-6-yl]acetamide, N-(3-[[3-(2-chloro-5-methoxyanilino)quinoxalin-2-yl]sulfamoyl]phenyl)-2-methylalaninamide, N-[3-(3,5-dimethoxyanilino)quinoxalin-2-yl]-4-fluorobenzene-1-sulfonamide, and N-[3-(2-chloro-5-hydroxyanilino)pyrazin-2-yl]benzenesulfonamide; no or poor inhibition by NVP-BYL719/buparlisib, 5-fluoro-3-phenyl-2-[(1S)-1-[(9H-purin-6-yl)amino]propyl]quinazolin-4(3H)-one, 3-[4-(morpholin-4-yl)pyrido[3',2':4,5]furo[3,2-d]pyrimidin-2-yl]phenol, (8S)-2-[(3R)-3-methylmorpholin-4-yl]-9-(3-methyl-2-oxobutyl)-8-(trifluoromethyl)-6,7,8,9-tetrahydro-4H-pyrimido[1,2-a]pyrimidin-4-one, AZD3147, 5-[4-[(methanesulfonyl)methyl]-6-(morpholin-4-yl)pyrimidin-2-yl]-1H-indole, gedatolisib, 4'-(cyclopropylmethyl)-N2-(pyridin-4-yl)[4,5'-bipyrimidine]-2,2'-diamine, 1-([2-[(2-chloropyridin-4-yl)amino]-4'-(cyclopropylmethyl)[4,5'-bipyrimidin]-2'-yl]amino)-2-methylpropan-2-ol, SAR405, (2S)-2-amino-1-(4-[4-[2-(difluoromethyl)-1H-benzimidazol-1-yl]-6-(morpholin-4-yl)-1,3,5-triazin-2-yl]piperazin-1-yl)-3-phenylpropan-1-one, N-[4-(morpholin-4-yl)-2-[3-[(naphthalene-2-sulfonyl)amino]phenyl]quinazolin-6-yl]acetamide, N-[2-[3-[(benzenesulfonyl)amino]phenyl]-4-(morpholin-4-yl)quinazolin-6-yl]acetamide, N-(3-[[3-(2-chloro-5-methoxyanilino)quinoxalin-2-yl]sulfamoyl]phenyl)-2-methylalaninamide, N-[3-(3,5-dimethoxyanilino)quinoxalin-2-yl]-4-fluorobenzene-1-sulfonamide, 3-amino-N-[3-(3,5-dimethoxyanilino)pyrazin-2-yl]benzene-1-sulfonamide, and N-[3-(2-chloro-5-hydroxyanilino)pyrazin-2-yl]benzenesulfonamide [Falasca 2017]
Inhibitors (-) in Homo sapiens: N-(5-[4-chloro-3-[(2-hydroxyethyl)sulfamoyl]phenyl]-4-methyl-1,3-thiazol-2-yl)acetamide [Falasca 2017]; N-(7,8-dimethoxy-2,3-dihydroimidazo[1,2-c]quinazolin-5-yl)pyridine-3-carboxamide [Falasca 2017]; N-[2-[3-[(benzenesulfonyl)amino]phenyl]-4-(morpholin-4-yl)quinazolin-6-yl]acetamide [Falasca 2017]; N-[3-(2-chloro-5-hydroxyanilino)pyrazin-2-yl]benzenesulfonamide [Falasca 2017]; N-[4-(morpholin-4-yl)-2-[3-[(naphthalene-2-sulfonyl)amino]phenyl]quinazolin-6-yl]acetamide [Falasca 2017]; Wortmannin (low inhibition) [Falasca 2017]; ZSTK474 [Falasca 2017]; [6-(2-amino-1,3-benzoxazol-5-yl)imidazo[1,2-a]pyridin-3-yl](morpholin-4-yl)methanone [Falasca 2017]
IC50 in Homo sapiens: 0.0000016 mM for Wortmannin (IC50: 1.6 nM) [Arcaro 1998]; 0.00042 mM for Wortmannin (IC50: 420 nM, maximal inhibition at 10 mM) [Domin 1997]; 0.019 mM for LY294002 (IC50: 0.019 mM, maximal inhibition at 1 mM) [Domin 1997]
KM in Homo sapiens: 0.12 mM for ATP (pH 7.4) [Arcaro 1998]; 0.12 mM for ATP (ATP in form of CaATP2-) [Arcaro 1998]; 0.015 mM for ATP (pH 7.5, 30°C, reaction with phosphatidylinositol, without phosphatidylserine) [Domin 1997]; 0.025 mM for phosphatidylinositol 4-phosphate (pH 7.5, 30°C, in presence of phosphatidylserine) [Domin 1997]; 0.032 mM for ATP (pH 7.5, 30°C, reaction with phosphatidylinositol, in presence of phosphatidylserine) [Domin 1997]; 0.054 mM for ATP (pH 7.5, 30°C, reaction with phosphatidylinositol 4-phosphate, without phosphatidylserine) [Domin 1997]; 0.064 mM for phosphatidylinositol (pH 7.5, 30°C, in presence of phosphatidylserine) [Domin 1997]; 0.122 mM for phosphatidylinositol (pH 7.5, 30°C, without phosphatidylserine) [Domin 1997]
Function in Homo sapiens: malfunction (PI3KC2beta-silencing inhibits early stages of neuroblastoma tumorigenic growth, but does not alter apoptotic or endocytic pathways, and silencing of the enzyme's regulator intersectin 1, ITSN1, also dramatically reduces the tumorigenic potential of neuroblastoma cells. Overexpression of PI3KC2beta rescues the anchorage-independent growth of ITSN1-silenced cells suggesting that PI3KC2beta mediates ITSN1's function in neuroblastoma cells. Silencing ITSN1 or PI3KC2beta decreases AKT activation in neuroblastoma cells) [Russo 2015]; physiological function (phosphatidylinositol 3-kinase class 2 beta isoform, PI3KC2beta, contributes to neuroblastoma tumorigenesis. Activation of the PI3K target AKT is frequent in neuroblastoma and correlates with poor prognosis) [Russo 2015]; malfunction (TGFbeta1 stimulated nuclear accumulation of p-Smad2 is markedly suppressed by PI3K-C2alpha knockdown. Effect of PI3K-C2alpha knockdown on the co-localization of TGFbeta1 receptors and SARA. PI3K-C2alpha knockdown does not affect the numbers of either SARA-positive or EEA1-positive vesicles in nonstimulated cells but abolished TGFbeta1-induced increase in SARA- and EEA1-double positive early endosomes) [Aki 2015]; physiological function (isozyme phosphatidylinositol 3-kinase class II alpha is required for transforming growth factor beta-induced Smad signaling in endothelial cells, but not in smooth muscle cells or epithelial cells. TGFbeta1-induced phosphorylation and nuclear translocation of Smad2/3 are dependent on class II PI3K-C2alpha. C2alpha is required for SARA-Smad2/3 complex formation) [Aki 2015]; malfunction (downregulation of PI3K-C2beta in breast cancer cell lines reduces colony formation, induces cell cycle arrest and inhibits tumor growth, in particular in an estrogen-dependent in vivo xenograft. PI3K-C2beta inhibits breast cancer cell invasion in vitro and breast cancer metastasis in vivo) [Chikh 2016]; physiological function (class II phosphoinositide 3-kinase C2beta regulates a novel signaling pathway involved in breast cancer progression. Isozyme PI3K-C2beta regulates breast cancer cell growth in vitro and in vivo, PI3K-C2beta expression in breast tissues is correlated with the proliferative status of the tumor. Analsis of the mechanism of the PI3K-C2beta-dependent regulation of cell cycle progression and cell growth revealed that PI3K-C2beta regulates cyclin B1 protein levels through modulation of microRNA miR-449a levels. PI3K-C2beta may represent a key molecular switch that regulates a rate-limiting step in breast tumor progression and therefore it may be targeted to limit breast cancer spread. PI3K-C2beta regulates cyclin B1 expression through modulation of miR-449a, miR-449a levels are downregulated in primary human breast cancer samples, and cyclin B1/miR-449a expression through modulation of LEF1/beta catenin pathway in MDA-MB-231 cells. PI3K-C2beta regulates senescence via miR-449 regulation) [Chikh 2016]
Function in Homo sapiens: evolution (three enzymes belong to the class II subfamily, PI3K-C2alpha, beta, and gamma) [Mavrommati 2016]; malfunction (inhibition of MEK/ERK activation as well as downregulation of PI3K-C2beta does not affect cell proliferation while specifically inhibiting cell invasion) [Mavrommati 2016]; physiological function (isozyme PI3K-C2beta regulates mitogen-activated protein kinase kinase (MEK1/2) and extracellular signal-regulated kinase (ERK1/2) activation in prostate cancer (PCa) cells. MEK/ERK and isozyme PI3K-C2beta are required for PCa cell invasion but not proliferation. MEK/ERK and PI3K-C2beta are not required for PCa cell proliferation. PI3K-C2beta but not MEK/ERK regulates PCa cell migration as well as expression of the transcription factor Slug. PI3K-C2beta regulates FBS-induced PCa cell migration in a mechanism that does not appear to involve MEK/ERK activation) [Mavrommati 2016]; malfunction (downregulation of PI3KC2beta results the inhibition of early stage neuroblastoma formation. Serum-dependent lamellipodia formation has been significantly reduced in cells lacking PI3KC2beta. Selective inhibition of PI3KC2beta with ceramide has been shown to diminish PI3KC2beta-dependent lamellipodia formation, reducing ovarian cancer cell mobility. Blocking of PI3KC2? pathway results in the impairment of SKOV3 cell migration. Depletion of PI3KC2beta can increase resistance of cells to chemotherapeutics) [Falasca 2017]; malfunction (PI3KC2alpha mRNA is downregulated in islets from type 2 diabetic patients compared to nondiabetic individuals. PI3KC2alpha plays a sex-dependent role in the modulation of hypothalamic leptin action and systemic glucose homeostasis) [Falasca 2017]; PI3KC2beta catalytic site structure, overview [Falasca 2017]; physiological function (PI3KC2alpha has a role in glucose transport and secretion. Possible role of PI3KC2alpha in carcinogenesis, possible involvement of PI3KC2alpha in breast cancer development, and potential involvement of PI3KC2alpha in tumor angiogenesis favoring lung cancer and melanoma. Role for PI3KC2alpha in platelet function. PI3KC2alpha regulates a basal pool of PtdIns3P in platelets that may lead to impaired regulation of the platelet's cytoskeletal-membrane system) [Falasca 2017]; physiological function (PI3KC2beta plays an essential role in neuroblastoma development by mediating functions of ITSN1 and by stabilizing metylocytomatosis viral oncogene (MYCN), an oncogene found in 20% of neuroblastoma cases and a marker for poor prognosis. Correlation between PI3KC2beta expression levels and esophageal squamous-cell carcinoma (ESCC) metastasis. PI3KC2beta is involved in the regulation of cell invasion in PCa cells, partly by activation of MEK/ERK pathways and partly by regulation of cell migration through regulation of Slug protein. This protein is essential for epithelial-mesenchymal transition (EMT), a process which enables cells to gain migratory and invasive properties. PI3KC2beta has no influence on PCa cell proliferation. But it plays crucial roles in cell motility, migration, and invasion. PI3KC2beta is involved in the regulation of cell migration and invasion in different cancers. Implication of PI3KC2beta in metastasis has been demonstrated in breast, prostate, and ovarian cancers. The enzyme has a key role in lamellipodia formation in ovarian cancer SKOV3 cells, allowing for the increase in cell motility. A specific role for this enzyme in ovarian cancer cell motility and, as a consequence, in cancer metastasis. Importance of PI3KC2beta in ovarian cancer cell migration. Overexpression of PI3KC2beta has been also found to enhance migration of A-431 epidermoid carcinoma cells, HeLa and ovarian cancer cells, whereas overexpression of the negative PI3KC2beta is able to reduce this process. Possible mechanism of contribution of PI3KC2beta in cancer cell migration and metastasis included PIK3C2B is regulated by miR-515-5p, which plays a role in the control of cancer cell migration and metastasis. Overexpression of miR-515-5p downregulates PIK3C2B, among others, binding directly to its 3'-UTR region) [Falasca 2017]
Function in Homo sapiens: physiological function (PIK3C2G, the gene encoding PI3KC2gamma, acts mainly as a tumor suppressor gene. Low PI3KC2gamma expression influences colorectal cancer (CRC) development, with low copy number of PIK3C2G associated with a 2.5fold increase in the risk of death) [Falasca 2017]; malfunction (ITSN1 knockdown dramatically reduces the localization of PI3K-C2beta at actin patches and at clathrin-coated structures) [Aung 2019]; malfunction (knockdown of PI3K-C2alpha inhibits internalization of cell surface molecules) [Aung 2019]; metabolism (knockdown studies of endogenous PI3K isoforms and clathrin heavy chain (CHC) mediated by small interfering RNA (siRNA) demonstrate that the class II PI3K PI3K-C2alpha and PI3K-C2beta, but not the class I or III PI3K, are required for pinocytosis, based on an evaluation of fluorescein-5-isothiocyanate (FITC)-dextran uptake in endothelial cells. Pinocytosis is partially dependent on both clathrin and dynamin, and both PI3K-C2alpha and PI3K-C2beta are required for clathrin-mediated, but not clathrin-nonmediated, FITC-dextran uptake at the step leading up to its delivery to early endosomes. PI3K-C2alpha and PI3K-C2beta play differential, indispensable roles in clathrin-mediated pinocytosis) [Aung 2019]; physiological function (class II phosphoinositide 3-kinases PI3K-C2alpha and PI3K-C2beta differentially regulate clathrin-dependent pinocytosis in human vascular endothelial cells. Pinocytosis is partially dependent on both clathrin and dynamin, and both PI3K-C2alpha and PI3K-C2beta are required for clathrin-mediated, but not clathrin-nonmediated, FITC-dextran uptake at the step leading up to its delivery to early endosomes. PI3K-C2alpha and PI3K-C2beta play differential, indispensable roles in clathrin-mediated pinocytosis) [Aung 2019]; physiological function (class II phosphoinositide 3-kinases PI3K-C2alpha and PI3K-C2beta differentially regulate clathrin-dependent pinocytosis in human vascular endothelial cells. Pinocytosis is partially dependent on both clathrin and dynamin, and both PI3K-C2alpha and PI3K-C2beta are required for clathrin-mediated, but not clathrin-nonmediated, FITC-dextran uptake at the step leading up to its delivery to early endosomes. PI3K-C2alpha and PI3K-C2beta play differential, indispensable roles in clathrin-mediated pinocytosis. Endogenous ITSN1 is required for the formation of actin patches and recruitment of PI3K-C2beta to the clathrin-coated structures. mCherry-C2beta overexpression stimulates pinocytosis through the mechanisms involving GFP-ITSN1-mediated recruitment of mCherry-C2beta) [Aung 2019]
Expression in Homo sapiens: down-regulated (PI3KC2alpha mRNA is downregulated in islets from type 2 diabetic patients compared to nondiabetic individuals) [Falasca 2017]
Localisation in Homo sapiens: the recombinant enzyme is localized mainly in the low density microsomal fraction, with a small amount being present in the plasma membrane and the cytosolic fraction [Arcaro 1998]; plasma membrane (colocalization of the enzyme with plasma membrane-coated pits in COS-cells) [Gaidarov 2001]; plasma membrane (constitutively associated with phospholipid membranes) [Domin 2000]; membrane (predominantly localised to intracellular membranes) [Traer 2006]; plasma membrane [Falasca 2017]; actin filament [Aung 2019]; clathrin-coated vesicle [Aung 2019]; clathrin-coated vesicle (PI3K-C2alpha is closely associated with clathrin-coated pits and vesicles through its direct interaction via its N-terminal clathrin-binding domain) [Aung 2019]; both PI3K-C2alpha and PI3K-C2beta are co-localized with clathrin-coated pits and vesicles. PI3K-C2beta, but not PI3K-C2alpha, is highly co-localized with actin filament-associated clathrin-coated structures and required for actin filament formation at the clathrin-coated structures [Aung 2019]; vesicle [Aung 2019]
Source tissue in Homo sapiens: A-431 cell (carcinoma-derived cell) [Arcaro 2000]; U-937 cell (monocyte) [Arcaro 1998, Domin 1997, Domin 2000]; heart [Domin 1997]; kidney (mRNA is undetectable in kidney) [Domin 1997]; ovary [Domin 1997]; placenta [Domin 1997]; testis [Domin 1997]; THP-1 cell (monocyte) [Virbasius 1996]; breast [Brown 1997, Rozycka 1998]; kidney (expression at low level) [Brown 1997]; peripheral blood (expression at low level) [Brown 1997]; placenta (highest expression in thymus and placenta) [Brown 1997]; skeletal muscle (expression at low level) [Brown 1997]; thymus (highest expression in thymus and placenta) [Brown 1997]; alveolar macrophage (moderate expression of PI3K-C2alpha andPI3K-C2beta) [El Sheikh 2003]; bile duct (moderate expression of PI3K-C2alpha) [El Sheikh 2003]; breast (low amount of isozyme PI3K-C2alpha in myoepithelial cells and lactiferous ducts, no isozyme PI3K-C2beta and isozyme p85) [El Sheikh 2003]; bronchus (low amount of isozyme p85, isozyme PI3K-C2beta and isozyme PI3K-C2alpha in bronchial epithelium) [El Sheikh 2003]; colon (isozyme p85, isozyme PI3K-C2beta and isozyme PI3K-C2alpha in colonocytes) [El Sheikh 2003]; colonocyte (moderate expression of PI3K-C2alpha and PI3K-C2beta) [El Sheikh 2003]; columnar cell (of Fallopian tube, moderate expression of PI3K-C2alpha and weak expression of PI3K-C2beta) [El Sheikh 2003]; endothelial cell (PI3K-C2alpha) [El Sheikh 2003]; enterocyte (moderate expression of PI3K-C2alpha and weak expression of PI3K-C2beta) [El Sheikh 2003]; epithelium [El Sheikh 2003, Falasca 2017]; epithelium (glomerular, PI3K-C2alpha) [El Sheikh 2003]; fallopian tube (isozyme PI3K-C2alpha, high amount of isozyme p85, and low amount of isozyme PI3K-C2beta) [El Sheikh 2003]; gall bladder (isozyme PI3K-C2alpha in smooth muscle layer, mononuclear cells, and lining epithelium, isozyme p85 and isozyme PI3K-C2beta in lining epithelium and mononuclear cells) [El Sheikh 2003]; ganglion (strong expression of PI3K-C2beta) [El Sheikh 2003]; ganglion (high amounts of isozyme p85 and isozyme PI3K-C2beta) [El Sheikh 2003]; glomerular tuft (strong expression of PI3K-C2alpha) [El Sheikh 2003]; kidney (isozyme p85 in glomerular macrophages, macula densa, and collecting tubules, high amount of isozyme PI3K-C2alpha in glomerular tuft, low amount of isozyme PI3K-C2beta and isozyme PI3K-C2alpha in proximal, distal, and collecting tubules) [El Sheikh 2003]; Leydig cell (strong expression of PI3K-C2alpha and moderate expression of PI3K-C2beta) [El Sheikh 2003]
Source tissue in Homo sapiens: liver (isozyme PI3K-C2alpha in bile ducts, no isozyme PI3K-C2beta and isozyme p85) [El Sheikh 2003]; lung (isozyme p85, isozyme PI3K-C2beta and isozyme PI3K-C2alpha in alveolar macrophages) [El Sheikh 2003]; lymph node (weak expression of PI3K-C2alpha and PI3K-C2beta in germinal centre mononuclear cells, moderate expression of PI3K-C2alpha and PI3K-C2beta in tissue macrophages, strong expression of PI3K-C2alpha in polymorphonuclear leucocytes, weak expression of PI3K-C2alpha and moderate expression of PI3K-C2beta in medulla mononuclear cells, no expression in lymphoid follicles) [El Sheikh 2003]; lymph node (isozyme p85 in medulla, germinal centre mononuclear cells, low amount in polymorphnuclear leucocytes, and high amount in tissue macrophages, isozyme PI3K-C2alpha and isozyme PI3K-C2beta in medulla, tissue macrophages, and germinal centre mononuclear cells, high amount of isozyme PI3K-C2alpha in polymorphnuclear leucocytes) [El Sheikh 2003]; macrophage (dermal, moderate expression of PI3K-C2alpha and PI3K-C2beta) [El Sheikh 2003]; macrophage (glomerular, moderate expression of PI3K-C2beta) [El Sheikh 2003]; macrophage (PI3K-C2alpha and PI3K-C2beta) [El Sheikh 2003]; macrophage (isozyme PI3K-C2beta) [El Sheikh 2003]; mesenchyme [El Sheikh 2003]; mononuclear cell (moderate expression of PI3K-C2alpha and strong expression of PI3K-C2beta) [El Sheikh 2003]; mononuclear cell (all isozymes) [El Sheikh 2003]; immunohistological analysis, no expression of isozymes in endocrine pancreas, thyroid, or parathyroid, topographical expression of class IA and class II isozymes in normal human tissues is consistent with a role in differentiation [El Sheikh 2003]; mucosa [El Sheikh 2003]; myometrium (moderate expression of PI3K-C2alpha) [El Sheikh 2003]; nerve (non-myelinated, moderate expression of PI3K-C2beta) [El Sheikh 2003]; ovary (isozyme p85, low amount of isozyme PI3K-C2beta and isozyme PI3K-C2alpha in follicular cells) [El Sheikh 2003]; oviduct [El Sheikh 2003]; oviduct ciliated cell [El Sheikh 2003]; pancreas (moderate expression of PI3K-C2alpha and PI3K-C2beta) [El Sheikh 2003]; pancreas (high amount of isozyme p85 in acini, isozyme PI3K-C2alpha in acini and ducts, no isozyme PI3K-C2beta) [El Sheikh 2003]; peptic chief cell (moderate expression of PI3K-C2alpha and PI3K-C2beta) [El Sheikh 2003]; prostate (fibromuscular stroma, moderate expression of PI3K-C2alpha) [El Sheikh 2003]; prostate gland (isozyme PI3K-C2alpha inbasal epithelium and fibromuscular stroma, no isozyme PI3K-C2beta and isozyme p85) [El Sheikh 2003]

References:
[Arcaro 2000] Arcaro, A.; Zvelebil, M.J.; Wallasch, C.; Ullrich, A.; Waterfield, M.D.; Domin, J. Class II phosphoinositide 3-kinases are downstream targets of activated polypeptide growth factor receptors (2000), Mol. Cell. Biol., 20, 3817-3830.
[Arcaro 1998] Arcaro, A.; Volinia, S.; Zvelebil, M.J.; Stein, R.; Watton, S.J.; Layton, M.J.; Gout, I.; Ahmadi, K.; Downward, J.; Waterfield, M.D. Human phosphoinositide 3-kinase C2b, the role of calcium and the C2 domain in enzyme activity (1998), J. Biol. Chem., 273, 33082-33090.
[Domin 1997] Domin, J.; Pages, F.; Volinia, S.; Rittenhouse, S.E.; Zvelebil, M.J.; Stein, R.C.; Waterfield, M.D. Cloning of a human phosphoinositide 3-kinase with a C2 domain that displays reduced sensitivity to the inhibitor wortmannin (1997), Biochem. J., 326, 139-147.
[Virbasius 1996] Virbasius, J.V.; Guilherme, A.; Czech, M.P. Mouse p170 is a novel phosphatidylinositol 3-kinase containing a C2 domain (1996), J. Biol. Chem., 271, 13304-13307.
[Brown 1997] Brown, R.A.; Ho, L.K.; Weber-Hall, S.J.; Shipley, J.M.; Fry, M.J. Identification and cDNA cloning of a novel mammalian C2 domain-containing phosphoinositide 3-kinase, HsC2-PI3K (1997), Biochem. Biophys. Res. Commun., 233, 537-544.
[Rozycka 1998] Rozycka, M.; Lu, Y.J.; Brown, R.A.; Lau, M.R.; Shipley, J.M.; Fry, M.J. cDNA cloning of a third human C2-domain-containing class II phosphoinositide 3-kinase, PI3K-C2gamma, and chromosomal assignment of this gene (PIK3C2G) to 12p12 (1998), Genomics, 54, 569-574.
[Gaidarov 2001] Gaidarov, I.; Smith, M.E.K.; Domin, J.; Keen, J.H. The class II phosphoinositide 3-kinase C2alpha is activated by clathrin and regulates clathrin-mediated membrane trafficking (2001), Mol. Cell, 7, 443-449.
[Turner 1998] Turner, S.J.; Domin, J.; Waterfield, M.D.; Ward, S.G.; Westwick, J. The CC chemokine monocyte chemotactic peptide-1 activates both the class I p85/p110 phosphatidylinositol 3-kinase and the class II PI3K-C2alpha (1998), J. Biol. Chem., 273, 25987-25995.
[Domin 2000] Domin, J.; Gaidarov, I.; Smith, M.E.K.; Keen, J.H.; Waterfield, M.D. The class II phosphoinositide 3-kinase PI3K-C2alpha is concentrated in the trans-Golgi network and present in clathrin-coated vesicles (2000), J. Biol. Chem., 275, 11943-11950.
[Wheeler 2001] Wheeler, M.; Domin, J. Recruitment of the class II phosphoinositide 3-kinase C2beta to the epidermal growth factor receptor: role of Grb2 (2001), Mol. Cell. Biol., 21, 6660-6667.
[El Sheikh 2003] El Sheikh, S.S.; Domin, J.; Tomtitchong, P.; Abel, P.; Stamp, G.; Lalani, E.N. Topographical expression of class IA and class II phosphoinositide 3-kinase enzymes in normal human tissues is consistent with a role in differentiation (2003), BMC Clin. Pathol., 3, 4.
[Shepherd 2005] Shepherd, P.R. Mechanisms regulating phosphoinositide 3-kinase signalling in insulin-sensitive tissues (2005), Acta Physiol. Scand., 183, 3-12.
[Kang 2005] Kang, S.; Song, J.; Kang, J.; Kang, H.; Lee, D.; Lee, Y.; Park, D. Suppression of the alpha-isoform of class II phosphoinositide 3-kinase gene expression leads to apoptotic cell death (2005), Biochem. Biophys. Res. Commun., 329, 6-10.
[Arcaro 2002] Arcaro, A.; Khanzada, U.K.; Vanhaesebroeck, B.; Tetley, T.D.; Waterfield, M.D.; Seckl, M.J. Two distinct phosphoinositide 3-kinases mediate polypeptide growth factor-stimulated PKB activation (2002), EMBO J., 21, 5097-5108.
[Falasca 2007] Falasca, M.; Maffucci, T. Role of class II phosphoinositide 3-kinase in cell signalling (2007), Biochem. Soc. Trans., 35, 211-214.
[Traer 2006] Traer, C.J.; Foster, F.M.; Abraham, S.M.; Fry, M.J. Are class II posphoinositide 3-kinases potential targets for anticancer therapies? (2006), Bull. Cancer, 93, E53-E58.
[Katso 2006] Katso, R.M.; Pardo, O.E.; Palamidessi, A.; Franz, C.M.; Marinov, M.; De Laurentiis, A.; Downward, J.; Scita, G.; Ridley, A.J.; Waterfield, M.D.; Arcaro, A. Phosphoinositide 3-kinase C2beta regulates cytoskeletal organization and cell migration via Rac-dependent mechanisms (2006), Mol. Biol. Cell, 17, 3729-3744.
[Russo 2015] Russo, A.; Okur, M.N.; Bosland, M.; OBryan, J.P. Phosphatidylinositol 3-kinase, class 2 beta (PI3KC2beta) isoform contributes to neuroblastoma tumorigenesis (2015), Cancer Lett., 359, 262-268.
[Aki 2015] Aki, S.; Yoshioka, K.; Okamoto, Y.; Takuwa, N.; Takuwa, Y. Phosphatidylinositol 3-kinase class II alpha-isoform PI3K-C2alpha is required for transforming growth factor beta-induced Smad signaling in endothelial cells (2015), J. Biol. Chem., 290, 6086-6105.
[Chikh 2016] Chikh, A.; Ferro, R.; Abbott, J.J.; Pineiro, R.; Buus, R.; Iezzi, M.; Ricci, F.; Bergamaschi, D.; Ostano, P.; Chiorino, G.; Lattanzio, R.; Broggini, M.; Piantelli, M.; Maffucci, T.; Falasca, M. Class II phosphoinositide 3-kinase C2alpha regulates a novel signaling pathway involved in breast cancer progression (2016), Oncotarget, 7, 18325-18345.
[Mavrommati 2016] Mavrommati, I.; Cisse, O.; Falasca, M.; Maffucci, T. Novel roles for class II phosphoinositide 3-kinase C2beta in signalling pathways involved in prostate cancer cell invasion (2016), Sci. Rep., 6, 23277.
[Falasca 2017] Falasca, M.; Hamilton, J.R.; Selvadurai, M.; Sundaram, K.; Adamska, A.; Thompson, P.E. Class II phosphoinositide 3-kinases as novel drug targets (2017), J. Med. Chem., 60, 47-65 .
[Aung 2019] Aung, K.T.; Yoshioka, K.; Aki, S.; Ishimaru, K.; Takuwa, N.; Takuwa, Y. The class II phosphoinositide 3-kinases PI3K-C2alpha and PI3K-C2beta differentially regulate clathrin-dependent pinocytosis in human vascular endothelial cells (2019), J. Physiol. Sci., 69, 263-280 .